Organism: Homo sapiens
Source: Surfaceome, functional category of intercellular communication
Parent category: transporter

Members (59):
SLC12A1, SLC12A2, SLC12A3, SLC12A4, SLC12A5, SLC12A6, SLC12A7, SLC12A8, SLC12A9, SLC23A1, SLC23A2, SLC26A1, SLC26A2, SLC26A3, SLC26A4, SLC26A5, SLC26A6, SLC26A8, SLC26A9, SLC32A1, SLC36A1, SLC36A2, SLC36A3, SLC36A4, SLC38A1, SLC38A11, SLC38A2, SLC38A4, SLC38A5, SLC38A8, SLC38A9, SLC4A1, SLC4A10, SLC4A4, SLC4A5, SLC4A7, SLC4A8, SLC5A1, SLC5A10, SLC5A11, SLC5A12, SLC5A2, SLC5A3, SLC5A4, SLC5A5, SLC5A6, SLC5A7, SLC5A8, SLC5A9, SLC7A1
SLC7A10, SLC7A14, SLC7A2, SLC7A3, SLC7A4, SLC7A5, SLC7A6, SLC7A9, TMEM104

Category: apc